Cromakalim
organism not stated, Comparative Toxicogenomics Database, MeSH D019806

Cromakalim results in decreased susceptibility to protein:
- OXT (PMID 2444298)

Interactions in context:
- Procaine inhibits the reaction [Cromakalim results in decreased susceptibility to OXT protein] (PMID 2444298)
